# RORB (RAR related orphan receptor B)

Organism: Homo sapiens
Source: OmniPath curated transcription factor targets

Targets, with the resources that list them (2):
- OPN1MW (opsin 1, medium wave sensitive): CollecTRI, SIGNOR; PMID 19381306
- BMAL1 (basic helix-loop-helix ARNT like 1): CollecTRI, SIGNOR; PMID 18418469, 24737872
